Relations of Homo sapiens KRTAP7-1 in Comparative Toxicogenomics Database, through Pathway Commons
This database curates links between chemicals and genes. Its gene-to-gene pairs are inferred by rule, often only because both genes are linked to the same chemical, so the cited papers may not show a direct effect.

KRTAP7-1 is affected by CGP 52608 [PMID 28238834]; Resveratrol [PMID 23557933]; benzo[a]pyrene [PMID 27901495].
KRTAP7-1 is in a complex with RORA.